Regulator: SOX6 (SRY-box transcription factor 6)
Species: Homo sapiens
Database: CollecTRI2
Regulator class: DNA-binding transcription factor
Content: signed links from curated resources and from text mining of abstracts (ExTRI2); counts in brackets are statements of an increase or a decrease

Activated targets (37):
- ACAN (aggrecan): ExTRI2, NTNU Curated (6 up, 0 down); PMID 21262861, 18559420, 22547066, 24421874, 10980415
- ASCL1 (achaete-scute family bHLH transcription factor 1): ExTRI2; PMID 14988021
- BCL2L1 (BCL2 like 1): ExTRI2, GEREDB (2 up, 0 down); PMID 20711497
- CALB2 (calbindin 2): ExTRI2; PMID 22787442
- CCDC157 (coiled-coil domain containing 157): ExTRI2; PMID 37398273
- CDH1 (cadherin 1): ExTRI2; PMID 14988021
- CDH2 (cadherin 2): ExTRI2; PMID 14988021
- CDKN1A (cyclin dependent kinase inhibitor 1A): ExTRI2, TRRUST (10 up, 1 down); PMID 21084391, 26119940, 21989846, 37197357, 26543373, 25023649, 26770366, 36250561
- CEBPA (CCAAT enhancer binding protein alpha): ExTRI2, SIGNOR (3 up, 0 down); PMID 26893351
- COL2A1 (collagen type II alpha 1 chain): ExTRI2, SIGNOR, GEREDB (13 up, 0 down); PMID 10980415, 9755172, 16465043, 20181744, 23274552, 18559420, 27310669, 22547066 and 3 more
- COMP (cartilage oligomeric matrix protein): ExTRI2, GEREDB, NTNU Curated (6 up, 0 down); PMID 17485346
- FBXO2 (F-box protein 2): ExTRI2; PMID 35525855
- HAPLN1 (hyaluronan and proteoglycan link protein 1): ExTRI2; PMID 15456769
- IGF1 (insulin like growth factor 1): ExTRI2; PMID 22215151
- MAP2 (microtubule associated protein 2): ExTRI2; PMID 14988021
- MAP4K4 (mitogen-activated protein kinase kinase kinase kinase 4): ExTRI2 (2 up, 0 down); PMID 34930918
- MAPK10 (mitogen-activated protein kinase 10): ExTRI2; PMID 31924121
- MATN1 (matrilin 1): NTNU Curated (2 up, 0 down); PMID 23860260
- MEST (mesoderm specific transcript): ExTRI2, SIGNOR (3 up, 0 down); PMID 26893351
- MIR140 (microRNA 140): ExTRI2; PMID 22547066
- NOS1 (nitric oxide synthase 1): ExTRI2; PMID 22787442
- NTRK2 (neurotrophic receptor tyrosine kinase 2): ExTRI2; PMID 34503995
- PPARG (peroxisome proliferator activated receptor gamma): ExTRI2, SIGNOR (3 up, 0 down); PMID 26893351
- PTHLH (parathyroid hormone like hormone): ExTRI2, GEREDB (2 up, 0 down); PMID 19759178
- REN (renin): ExTRI2 (3 up, 0 down); PMID 31760770, 35373064
- RUNX2 (RUNX family transcription factor 2): ExTRI2, Pavlidis2021 (2 up, 0 down); PMID 24692107
- S100A1 (S100 calcium binding protein A1): ExTRI2; PMID 25152033
- S100B (S100 calcium binding protein B): ExTRI2; PMID 25152033
- SAR1B (secretion associated Ras related GTPase 1B): ExTRI2; PMID 29074889
- SF3A1 (splicing factor 3a subunit 1): ExTRI2; PMID 37398273
- SOCS3 (suppressor of cytokine signaling 3): ExTRI2, NTNU Curated; PMID 21263153
- SOX2 (SRY-box transcription factor 2): ExTRI2; PMID 24501124
- SOX8 (SRY-box transcription factor 8): ExTRI2; PMID 24449344
- SOX9 (SRY-box transcription factor 9): ExTRI2 (2 up, 1 down); PMID 25940622, 21173167, 17360815
- SST (somatostatin): ExTRI2 (3 up, 0 down); PMID 22787442, 19709629, 37625400, 22983435
- TP53 (tumor protein p53): ExTRI2, TRRUST, DoRothEA_A (4 up, 0 down); PMID 21084391, 31729835, 32118367
- WNT1 (Wnt family member 1): ExTRI2; PMID 14988021

Repressed targets (32):
- TNNC1 (troponin C1, slow skeletal and cardiac type): ExTRI2; PMID 36232654
- MMP2 (matrix metallopeptidase 2): ExTRI2; PMID 36250561
- BCL2 (BCL2 apoptosis regulator): ExTRI2; PMID 32719988
- PDX1 (pancreatic and duodenal homeobox 1): ExTRI2 (0 up, 2 down); PMID 17038784, 16148004
- MYH7 (myosin heavy chain 7): ExTRI2, NTNU Curated (0 up, 4 down); PMID 17584907, 35765992, 23663701
- MYH4 (myosin heavy chain 4): ExTRI2; PMID 23663701
- PVALB (parvalbumin): ExTRI2; PMID 22983435, 34858468
- DLK1 (delta like non-canonical Notch ligand 1): ExTRI2 (0 up, 2 down); PMID 37783121
- NPM1 (nucleophosmin 1): ExTRI2; PMID 26119940
- FGF3 (fibroblast growth factor 3): ExTRI2, NTNU Curated (0 up, 8 down); PMID 11504872
- INS (insulin): ExTRI2, NTNU Curated (0 up, 6 down); PMID 16148004, 17038784
- AKT1 (AKT serine/threonine kinase 1): ExTRI2; PMID 31924121
- BMP4 (bone morphogenetic protein 4): ExTRI2 (0 up, 5 down); PMID 26590087
- HBG1 (hemoglobin subunit gamma 1): ExTRI2, SIGNOR, NTNU Curated (0 up, 21 down); PMID 20395365, 29333458, 28941328, 30010219, 27591578, 35003571, 34379783, 37529398 and 3 more
- CASP9 (caspase 9): ExTRI2; PMID 34019224
- MYH7B (myosin heavy chain 7B): ExTRI2; PMID 36232654
- LOX (lysyl oxidase): ExTRI2 (0 up, 2 down); PMID 37783121
- CTNNB1 (catenin beta 1): ExTRI2, TRRUST (0 up, 3 down); PMID 21084391, 31729835, 32118367
- HBB (hemoglobin subunit beta): ExTRI2; PMID 30010219, 20395365
- CD274 (CD274 molecule): ExTRI2; PMID 29855617
- SLC16A1 (solute carrier family 16 member 1): ExTRI2; PMID 27873367
- MYC (MYC proto-oncogene, bHLH transcription factor): ExTRI2 (0 up, 2 down); PMID 32794610, 26119940
- CCND1 (cyclin D1): ExTRI2, TRRUST, GEREDB, NTNU Curated (0 up, 15 down); PMID 21084391, 17412698, 31729835, 32118367, 32794610, 24040263, 26543373, 25023649 and 2 more
- ATF6 (activating transcription factor 6): ExTRI2; PMID 26527399
- PCNA (proliferating cell nuclear antigen): ExTRI2; PMID 36250561
- CASP3 (caspase 3): ExTRI2; PMID 34019224
- HBE1 (hemoglobin subunit epsilon 1): ExTRI2, NTNU Curated (0 up, 9 down); PMID 16462943, 17309816, 9224613, 35743282
- CDK4 (cyclin dependent kinase 4): ExTRI2, TRRUST (0 up, 2 down); PMID 21084391
- CTBP2 (C-terminal binding protein 2): TFactS; PMID 11504872
- CCNA2 (cyclin A2): ExTRI2, TRRUST (0 up, 2 down); PMID 21084391
- TWIST1 (twist family bHLH transcription factor 1): ExTRI2; PMID 29512775, 29369542
- HBG2 (hemoglobin subunit gamma 2): SIGNOR (0 up, 3 down); PMID 20395365

Targets with no sign in the literature, given a positive sign by the database's default rules (6):
- MYH1 (myosin heavy chain 1): ExTRI2; PMID 22638570
- RB1 (RB transcriptional corepressor 1): ExTRI2; PMID 26770366
- NPPB (natriuretic peptide B): ExTRI2; PMID 24421874
- CD44 (CD44 molecule (IN blood group)): ExTRI2; PMID 30606481
- MIR1290 (microRNA 1290): ExTRI2; PMID 35411716
- SEC24A (SEC24 homolog A, COPII component): ExTRI2; PMID 29074889
